# dynein axonemal assembly factor 9
KEGG ortholog K25424
Symbol: DNAAF9

Functional classification:
  KEGG Orthology (KO) > Brite Hierarchies > Protein families: signaling and cellular processes > Cilium and associated proteins
  KEGG Orthology (KO) > Brite Hierarchies > Protein families: signaling and cellular processes > Cytoskeleton proteins
  Cilium and associated proteins > Motile cilia and associated proteins > Dynein assembly factors
  Cytoskeleton proteins > Eukaryotic cytoskeleton proteins > Microtubules > Tubulin-binding proteins > Dyneins > Dynein-related proteins

Genes in model organisms:
  Homo sapiens (human): DNAAF9
  Mus musculus (house mouse): Dnaaf9
  Rattus norvegicus (rat): Dnaaf9
  Danio rerio (zebrafish): dnaaf9

References:
  Wright KJ et al. An ARL3-UNC119-RP2 GTPase cycle targets myristoylated NPHP3 to the primary cilium. Genes Dev 25:2347-60 (2011) doi:10.1101/gad.173443.111
